Parathion
Mus musculus, Comparative Toxicogenomics Database, MeSH D010278

Parathion results in increased expression of mRNA:
- Abca6, Abcc2, Abcc3, Abcd2, Abhd2, Acad10, Acadm, Aco2, Acot3, Acot4, Adamts7, Adamtsl4, Agl, Agt, Ahcy, Aimp1, Akr1c14, Akr1c19, Angptl4, Ap2m1, Arap2, Arrdc4, Asl, Atp5f1c, C1galt1, Cadm1, Catsper2, Cbr1, Ccs, Cdc5l, Cdo1, Cdv3, Cep152, Ces1b, Chp1, Coa3, Corin, Creg1, Crls1, Crym, Cryz, Csad, Ctnnb1, Cutc, Cyp17a1, Cyp2a4, Cyp2a5, Cyp2c29, Cyp2c37, Cyp2c39, Cyp2c50, Cyp2c54, Cyp2d22, Cyp2e1, Cyp3a11, Cyp3a25, Cyp3a41b, Cyp4a10, Cyp4a14, Cyp4a31, Cyp7a1, Dbp, Dcaf6, Ddx21, Dedd2, Degs1, Dennd5b, Dnajc21, Dpys, Dsg1c, Dtd1, Dusp3, Eci2, Eef1d, Eif3h, Eif4a2, Enoph1, Enpp1, Ep400, Etnk2, F12, F5, Fam13a, Fam3a, Fbxo21, Fetub, Fkbp5, Flot1, Fmo1, Fmo2, Fnip2, Gabarapl1, Gch1, Gde1, Gk, Gkap1, Glrx, Glud1, Gne, Gpat4, Gpcpd1, Gpt, Gsta2, Gstm1, Gstt2, Gtf3c2, Gypc, Hmgb1, Hmgcr, Hnrnpm, Homer2, Hook2, Hpgd, Hsd11b1, Hspa1b, Htatip2, Htatsf1, Hykk, Ids, Igfbp4, Igh-VJ558, Iqgap2, Jade1, Kctd6, Klb, Klf15, Klf6, Klhl21, Kng2, Lcat, Lhpp, Lpin1, Lpin2, Lpp, Maob, Map2k6, Mat1a, Mbl2, Mgst3, Mknk2, Mpc2, Mpdu1, Mrpl11, Nampt, Nbn, mt-Nd5, Nipal1, Npm1, Nr1d2, Nr1i3 (PMID 34813904)
- Ogt, Osbpl1a, Otud7b, Pank3, Pcbp2, Pck1, Pcp4l1, Pcsk7, Pde6c, Pemt, Per1, Per3, Pfkfb3, Phb2, Phykpl, Pim3, Pon1, Por, Ppargc1a, Ppat, Prlr, Psmd9, Pum3, Rasgef1b, Retreg1, Rpl23, Rpl23a, Rpl32, Rpl36, Rpl7, Rpl7a, Rpl7a-ps3, Rpl8, Rpl9, Rps12, Rps18-ps6, Rps28, Rps29, Rps3, Sds, Selenos, Sh3yl1, Slc16a5, Slc20a1, Slc25a32, Slc6a6, Slc7a2, Slco1a4, Snai2, Sord, Srsf2, Stard10, Sult1a1, Sult1c2, Sult1d1, Syncrip, Taf1d, Tcea2, Tcp1, Tm4sf4, Tmem53, Tpt1, Trib3, Trim80, Ttpa, Uba52, Ugt1a1, Ugt1a10, Ugt1a6a, Upp2, Vamp2, Vma21, Wwc1, Wwp1, Zfp36, Zfp385b, Zfp943 (PMID 34813904)
- Il12b, Il13, Il4 (PMID 22842586)

Parathion results in decreased expression of mRNA:
- Abcb11, Abhd1, Acacb, Aff4, Agpat2, Alas2, Appl1, Aqp8, Arl6ip5, Atad2b, Atp6v0e2, Atp8b1, Blcap, C6, C8b, C9, Camk2n1, Caprin1, Cd151, Cenpa, Ces2c, Chka, Cib1, Clock, Clpx, Cmtm6, Cnep1r1, Col15a1, Comt, Crtc3, Cyp2d40, Dennd2b, Dexi, Dhrs7b, Dkk4, Dyrk2, E2f1, Elovl1, Elovl3, Emc3, Fam25a, Fat1, Fpgs, Gbf1, Grk5, Gstp1, Gusb, H2bc9, H2-K2, H2-Q8, H4c1, H4c11, H4c8, Habp2, Hes6, Hikeshi, Hsd3b2, Ifi44, Ighm, Inhbe, Insig2, Isoc2a, Kdm5b, Klk1b4, Lama3, Lasp1, Ldah, Ldhd, Leap2, Lgals1, Lgals9, Lman2l, Lonrf3, Ly6e, Mcm5, Med8, Mif4gd, Mpst, Mreg, Mthfr, Mup21, Nek6, Nfil3, Nudt7, Oaf, Orm1, Ostm1, Pgm3, Pid1, Pigt, Plin2, Ppard, Ppp1r3c, Prkab1, Prnp, Psen2, Psmb9, Qsox1, Rangap1, Rarres1, Rhbg, Rn18s, Rnf125, Rnf135, Rpl27, S1pr5, Saa1, Saa2, Scamp5, Scd1, Sdf2, Sec61b, Selenbp2, Serpina12, Serpina3k, Slc22a7, Slc25a45, Slc30a10, Slc41a2, Slc45a4, Snrpa1, Stat5b, Stx1b, Supt16, Taldo1, Tars1, Tdrkh, Tfpi2, Tiam2, Tipin, Tmem101, Tmem147, Tmem242, Cdc50a, Tomm40l, Trim14, Trip4, Trp53inp2, Tubb2a, Txnl4a, Ube2l3, Ube4b, Vmo1, Wdr7, Wdr89, Wdr91, Xpo7, Zfp691, Zfp870 (PMID 34813904)

Parathion results in decreased activity of protein:
- Ache, Bche (PMID 21767560)
- Ces1c (PMID 22209767)

Parathion results in increased expression of protein:
- Il13, Il4, Il6 (PMID 22842586)

Parathion results in decreased expression of protein:
- Mki67 (PMID 34813904)

Parathion affects the expression of mRNA:
- Pnpla7 (PMID 34813904)

Interactions in context:
- CES1C gene mutant form results in increased susceptibility to Parathion (PMID 22209767)
- [Parathion co-treated with Antigens, Dermatophagoides] affects the expression of IFNG protein (PMID 21864637)
- [Parathion co-treated with Eugenol] results in increased expression of IFNG protein (PMID 20920556)
- [Parathion co-treated with Herbicides] results in increased expression of IFNG protein (PMID 20920556)
- [Parathion co-treated with Antigens, Dermatophagoides] affects the expression of IL12B protein (PMID 21864637)
- [Parathion co-treated with Antigens, Dermatophagoides] affects the expression of IL13 protein (PMID 21864637)
- [Parathion co-treated with Antigens, Dermatophagoides] affects the expression of IL17A protein (PMID 21864637)
- [Parathion co-treated with Antigens, Dermatophagoides] affects the expression of IL4 protein (PMID 21864637)
- [Parathion co-treated with Antigens, Dermatophagoides] affects the expression of IL5 protein (PMID 21864637)
- NCEH1 protein results in increased susceptibility to Parathion (PMID 18164358)
- Parathion binds to and results in increased activity of NR1I2 protein (PMID 21115097)
- NR1I3 protein affects the metabolism of Parathion (PMID 20573718)
- [NR1I3 protein affects the metabolism of Parathion] which affects the chemical synthesis of 4-nitrophenol (PMID 20573718)
- [NR1I3 protein affects the metabolism of Parathion] which affects the chemical synthesis of Paraoxon (PMID 20573718)
- NR1I3 results in decreased susceptibility to Parathion (PMID 20573718)
- Parathion binds to and results in increased activity of NR1I3 protein (PMID 18832183)
- Parathion inhibits the reaction [Androstane-3,17-diol binds to and results in decreased activity of NR1I3 protein] (PMID 18832183)
- [Parathion co-treated with Antigens, Dermatophagoides] affects the expression of TAC1 protein (PMID 21864637)
- [Parathion co-treated with Antigens, Dermatophagoides] affects the expression of TNF protein (PMID 21864637)
- [Parathion co-treated with Eugenol] results in increased expression of TNF protein (PMID 20920556)
- [Parathion co-treated with Herbicides] results in increased expression of TNF protein (PMID 20920556)

Effects on cell and tissue processes:
- Parathion results in decreased cell population proliferation, in Liver (PMID 34813904)
- [Parathion results in decreased cell population proliferation] which results in decreased expression of MKI67 protein, in Liver (PMID 34813904)
- [Methoxychlor co-treated with Parathion] results in increased negative regulation of immunoglobulin production, in Serum (PMID 24188624)
- [Methoxychlor co-treated with Parathion] results in increased positive regulation of cytokine production involved in inflammatory response, in Lymph Nodes (PMID 24935097)
- [Methoxychlor co-treated with Parathion] results in increased positive regulation of immunoglobulin production, in Serum (PMID 24935097)
- [Parathion results in decreased abundance of Testosterone] which affects spermatogenesis, in Testis (PMID 17375462)
